NagR regulon
Listeria monocytogenes EGD-e, RegPrecise 3

Biological process: N-acetylglucosamine utilization
Effector: N-acetylglucosamine-6-phosphate
Regulator family: GntR/Others
Regulator locus tag: lmo0958
Regulog: NagR - Listeriaceae
Regulator type: Transcription factor
Size: 6 genes in 4 operons
Method: comparative genomics reconstruction; positions are relative to the first gene's start codon

Regulated operons:
Operon pfk
  Sites: TCTTTGGTATATGCCAAACG at -242 (score 3.9); TCACAAGTATAGACCAATTA at -202 (score 4.7); AAATCGGAATAGACCGGTTT at -149 (score 5.2)
  pfk (lmo1571): 6-phosphofructokinase (EC 2.7.1.11)
Operon fbp
  Site: TTTTTTGTATAGACCAATTG at -95 (score 5)
  fbp (lmo0830): Fructose-1,6-bisphosphatase, Bacillus type (EC 3.1.3.11)
Operon COG3469
  Site: AAATTGGTCTATATCAATTT at -123 (score 5.8)
  COG3469 (lmo1883): Chitinase (EC 3.2.1.14)
Operon nagA-nagB-nagR
  Site: TAATTGGTATAGACCGATTT at -39 (score 6)
  nagA (lmo0956): N-acetylglucosamine-6-phosphate deacetylase (EC 3.5.1.25)
  nagB (lmo0957): Glucosamine-6-phosphate deaminase (EC 3.5.99.6)
  nagR (lmo0958): Transcriptional regulator of N-Acetylglucosamine utilization, GntR family
